Organism: Rhodococcus opacus (strain B4)

Sub-pathway: 5-aminolevulinate from L-glutamyl-tRNA(Glu)
Step 1 of 2: Glutamyl-tRNA reductase, gene hemA (ROP_17250), UniProt C1AZ44, EC 1.2.1.70
  (S)-4-amino-5-oxopentanoate + tRNA(Glu) + NADP(+) = L-glutamyl-tRNA(Glu) + NADPH + H(+) [RHEA:12344]
  Function: Catalyzes the NADPH-dependent reduction of glutamyl-tRNA(Glu) to glutamate 1-semialdehyde (GSA).
  Evidence for the pathway: by sequence model
Step 2 of 2: Glutamate-1-semialdehyde 2,1-aminomutase, gene hemL (ROP_17110), UniProt C1AZ30, EC 5.4.3.8
  (S)-4-amino-5-oxopentanoate = 5-aminolevulinate [RHEA:14265]
  Cofactors: pyridoxal 5'-phosphate
  Location: Cytoplasm
  Evidence for the pathway: by sequence model

Sub-pathway: coproporphyrinogen-III from 5-aminolevulinate
Step 4 of 4: Uroporphyrinogen decarboxylase, gene hemE (ROP_68430), UniProt C1B4A1, EC 4.1.1.37
  uroporphyrinogen III + 4 H(+) = coproporphyrinogen III + 4 CO2 [RHEA:19865]
  Location: Cytoplasm
  Function: Catalyzes the decarboxylation of four acetate groups of uroporphyrinogen-III to yield coproporphyrinogen-III.
  Evidence for the pathway: by sequence model

Pathway: protoporphyrin-IX biosynthesis (porphyrin-containing compound metabolism) in Rhodococcus opacus (strain B4).
